MNXR183420: reaction in the MetaNetX namespace

Reaction: nitrite (MNXM107) + NH4(+) (MNXM729302) = N2 (MNXM51036) + 2 H2O (WATER)
Mass and charge balanced.
Compounds:
- nitrite (MNXM107; chebi:16301), NO2, charge -1, SMILES O=N[O-]
- NH4(+) (MNXM729302; chebi:28938), H4N, charge 1, SMILES [H][N+]([H])([H])[H]
- N2 (MNXM51036; chebi:17997), N2, charge 0, SMILES N#N
- H2O (WATER; mnx:WATER), H2O, charge 0, SMILES [H]O[H]

The same reaction in each source database:
- ModelSEED rxn40264: NH3 + Nitrite = 2 H2O + H+ + N2
